2,4-Diamino-6-nitrotoluene (cpd15102) in ModelSEED biochemistry

formula C7H9N3O2, charge 0, mass 167.0; SMILES Cc1c(N)cc(N)cc1[N+](=O)[O-]; InChIKey DFZSBQYOXAUYCB-UHFFFAOYSA-N

KEGG C16396

Formed in:
- 3 NADH + 3 H+ + 2-Amino-4,6-dinitrotoluene => 2 H2O + 3 NAD + 2,4-Diamino-6-nitrotoluene (rxn07835, EC 1.7.1.-)
- 3 NADH + 3 H+ + 4-Amino-2,6-dinitrotoluene => 2 H2O + 3 NAD + 2,4-Diamino-6-nitrotoluene (rxn07836, EC 1.7.1.-)
- 4-Amino-2-hydroxylamino-6-nitrotoluene <=> 2,4-Diamino-6-nitrotoluene (rxn07839)
Consumed in:
- 2,4-Diamino-6-nitrotoluene <=> 2,4,6-Triaminotoluene (rxn07817)
- 2,4-Diamino-6-nitrotoluene <=> 2,4-Diamino-6-hydroxylaminotoluene (rxn07824, EC 1.12.99.6, 1.2.7.1)
- Acetyl-CoA + 2,4-Diamino-6-nitrotoluene <=> CoA + 4-Acetamido-2-amino-6-nitrotoluene (rxn07826, EC 2.3.1.5)